Ortholog: secretoglobin family 1A (uteroglobin)
KEGG ortholog K25464
Symbol: SCGB1A, CC10

Functional classification
  KEGG Orthology (KO) > Not Included in Pathway or Brite > Unclassified: signaling and cellular processes > Signaling proteins

Genes in model organisms
  Homo sapiens (human): SCGB1A1
  Mus musculus (house mouse): Scgb1a1
  Rattus norvegicus (rat): Scgb1a1

Cross-references
  GO: 0019834 0097160

References
  Hay JG et al. Human CC10 gene expression in airway epithelium and subchromosomal locus suggest linkage to airway disease. Am J Physiol 268:L565-75 (1995) PMID:7733299
